Pentose phosphate pathway in an organism that the file does not name
Subsystem of OptFlux repository model iCM925, a genome-scale metabolic model of an organism that the file does not name. It holds 10 reactions and 16 genes.

1. Deoxyribokinase (DRBK), EC 2.7.1.15
   atp + drib <=> 2dr5p + adp + h  (cytoplasm)
   Genes: Cbei_4076

2. Deoxyribose-phosphate aldolase (DRPA), EC 4.1.2.4
   2dr5p <=> acald + g3p  (cytoplasm)
   Genes: Cbei_0748 or Cbei_3120 or Cbei_4143

3. Phosphopentomutase 2 (deoxyribose) (PPM2), EC 5.4.2.7
   2dr1p <=> 2dr5p  (cytoplasm)
   Genes: Cbei_3127

4. GLCHL
   glcn <=> 2ddglcn + h2o  (cytoplasm)
   Genes: Cbei_4845

5. Glycerate kinase (GLYCK2), EC 2.7.1.165, 2.7.1.31
   atp + glyc-R => 2pg + adp + h  (cytoplasm)
   Genes: Cbei_4479

6. Gluconokinase (GNK), EC 2.7.1.12
   atp + glcn => 6pgc + adp + h  (cytoplasm)
   Genes: Cbei_2384

7. 6-phosphogluconate dehydratase (EDD), EC 4.2.1.12
   6pgc => 2ddg6p + h2o  (cytoplasm)
   Genes: Cbei_1510

8. 6-phosphogluconolactonase (PGL), EC 3.1.1.31
   6pgl + h2o => 6pgc + h  (cytoplasm)
   Genes: Cbei_1278

9. Ribokinase (RBK), EC 2.7.1.15
   atp + rib-D => adp + h + r5p  (cytoplasm)
   Genes: Cbei_4076

10. Transaldolase (TALA), EC 2.2.1.2
   e4p + f6p => g3p + s7p  (cytoplasm)
   Genes: Cbei_4454 or Cbei_2742 or Cbei_4645 or Cbei_0338 or Cbei_0317 or Cbei_2386

Genes: Cbei_4076, Cbei_0748, Cbei_3120, Cbei_4143, Cbei_1510, Cbei_4845, Cbei_4479, Cbei_2384, Cbei_1278, Cbei_3127, Cbei_4454, Cbei_2742, Cbei_4645, Cbei_0338, Cbei_0317, Cbei_2386